Pathway figure: Possible hypothesis; two signaling pathways of LPS to induce motility disorder in intestinal smooth muscles
Paper: Time-dependent changes in inhibitory action of lipopolysaccharide on intestinal motility in rat. Shoma MIKAWA, et al. J Vet Med Sci. 2015 Nov;77(11):1443-1449. PMC4667662, F5

Caption: Possible hypothesis; two signaling pathways of LPS to induce motility disorder in intestinal smooth muscles. LPS stimulates TLR4 receptor to induce COX-2. Released PGE2 stimulates EP2/ EP4 on smooth muscle cells via AC/cAMP signaling to lead motility disorder (Early phase pathway). In addition, prolonged release of PGE2 stimulates EP2/EP4 receptors on intestinal macrophages to induce iNOS via AC/cAMP/ERK signal. Inducible NOS produces NO, resulting in the inhibition of intestinal motility via GC/cGMP signaling (Late phase pathway) [, ]. In small intestinal muscle layer, direct induction of iNOS gene via activation of TLR4 may be minor pathway. TLR4; Toll-like receptor 4. To confirm this hypothesis, it will be required to measure time-dependent changes in NO and PGE2 when LPS is applied to rat ileum.
